P-cresol degradation: steps and enzymes across species

Class: Aromatic compound metabolism. Curated in 1 organisms.

Members:
- 4-cresol dehydrogenase [hydroxylating] cytochrome c subunit, 1 protein
- 4-cresol dehydrogenase [hydroxylating] flavoprotein subunit (EC 1.17.9.1), 1 protein: 4-methylphenol + 4 oxidized [azurin] + H2O = 4 reduced [azurin] + 4-hydroxybenzaldehyde + 4 H(+)
